Curated chemical-gene interactions, Comparative Toxicogenomics Database
Organism: Mus musculus

Interactions in context:
- the compound inhibits the reaction [Dietary Fats results in decreased expression of ADIPOQ mRNA] (PMID 31454063)
- the compound inhibits the reaction [Dietary Fats results in decreased expression of ADIPOR2 mRNA] (PMID 31454063)
- the compound inhibits the reaction [Dietary Fats results in increased expression of ALB protein] (PMID 31454063)
- the compound inhibits the reaction [Dietary Fats results in increased expression of CCL2 mRNA] (PMID 31454063)
- the compound inhibits the reaction [Dietary Fats results in increased expression of CCL2 protein] (PMID 31454063)
- the compound inhibits the reaction [Dietary Fats results in increased expression of CNR1 mRNA] (PMID 31454063)
- the compound inhibits the reaction [Dietary Fats results in increased expression of COL1A1 mRNA] (PMID 31454063)
- the compound inhibits the reaction [Dietary Fats results in increased expression of HAVCR1 protein] (PMID 31454063)
- the compound inhibits the reaction [Dietary Fats results in increased expression of NOS2 protein] (PMID 31454063)
- the compound inhibits the reaction [Dietary Fats results in increased expression of TIMP1 mRNA] (PMID 31454063)
- the compound inhibits the reaction [Dietary Fats results in increased expression of TIMP1 protein] (PMID 31454063)

Effects on cell and tissue processes:
- the compound inhibits the reaction [Dietary Fats results in increased collagen fibril organization], in Kidney (PMID 31454063)
- the compound inhibits the reaction [[Dietary Fats affects creatinine metabolic process] which results in increased abundance of Creatinine], in Urine (PMID 31454063)
- the compound inhibits the reaction [Dietary Fats results in increased lipid oxidation], in Kidney Tubules, Proximal, Cells (PMID 31454063)
- the compound inhibits the reaction [Dietary Fats affects regulation of feeding behavior] (PMID 31454063)

Compound: MRI-1867 (MeSH C000722997)
